Lgals9: innate immunity interactions
Curated in InnateDB. Organism: Mus musculus.

- Cd40 physically associates with Lgals9 (physical association). anti bait coimmunoprecipitation, T cell, spleen, PMID 22685601